Methylglyoxal degradation in Staphylococcus aureus (strain Newman)

Class: Secondary metabolite metabolism

Sub-pathway: (R)-lactate from methylglyoxal
Step 2 of 2: Hydroxyacylglutathione hydrolase GloB, gene gloB (NWMN_1449), UniProt P0DY75, EC 3.1.2.6, 3.1.1.1
  (R)-S-lactoylglutathione + H2O = (R)-lactate + glutathione + H(+) [RHEA:25245] PMID:34279224
  a carboxylic ester + H2O = an alcohol + a carboxylate + H(+) [RHEA:21164] PMID:34279224
  Cofactors: Zn(2+)
  Evidence for the pathway: curator inference (PMID:34279224)
